# LY334370
Type: synthetic organic

Targets:
1. 5-HT1A receptor [HTR1A] (agonist, full agonist; pKi 7.8; human; PMID 15900510)
2. 5-HT1F receptor [HTR1F] (agonist, full agonist, selective; pKi 8.7; human; PMID 15900510)